Curated chemical-gene interactions, Comparative Toxicogenomics Database
Organism: Danio rerio

The compound results in increased expression of mRNA:
- casp3a, casp8, casp9 (PMID 26103940)

The compound results in decreased expression of mRNA:
- mbpa (PMID 26103940)

Effects on cell and tissue processes:
- the compound affects anatomical structure development, in Embryo, Nonmammalian, Pericardium (PMID 26103940)
- the compound affects anatomical structure development, in Embryo, Nonmammalian, Yolk Sac (PMID 26103940)
- the compound affects anatomical structure development, in Embryo, Nonmammalian, Eye (PMID 26103940)
- the compound affects anatomical structure development, in Embryo, Nonmammalian, Spinal Cord (PMID 26103940)
- the compound results in increased apoptotic process, in Embryo, Nonmammalian, Head (PMID 26103940)
- the compound results in increased apoptotic process, in Embryo, Nonmammalian, Brain (PMID 26103940)
- the compound results in increased ATP-dependent activity, in Embryo, Nonmammalian (PMID 39647675)
- the compound results in increased DNA catabolic process, endonucleolytic, in Embryo, Nonmammalian (PMID 39647675)
- the compound results in increased DNA modification, in Embryo, Nonmammalian (PMID 39647675)
- the compound affects embryonic body morphogenesis, in Embryo, Nonmammalian, Head (PMID 39647675)
- the compound affects embryonic body morphogenesis, in Embryo, Nonmammalian, Animal Fins (PMID 39647675)
- the compound affects embryonic body morphogenesis, in Embryo, Nonmammalian, Tail (PMID 39647675)
- the compound affects embryonic body morphogenesis, in Embryo, Nonmammalian, Spine (PMID 39647675)
- the compound affects embryonic body morphogenesis, in Embryo, Nonmammalian, Eye (PMID 39647675)
- the compound affects embryonic body morphogenesis, in Embryo, Nonmammalian, Jaw (PMID 39647675)
- the compound affects glutathione metabolic process, in Embryo, Nonmammalian (PMID 39647675)
- [the compound affects glutathione metabolic process] which results in increased abundance of Glutathione Disulfide, in Embryo, Nonmammalian (PMID 39647675)
- the compound results in increased glutathione transferase activity, in Embryo, Nonmammalian (PMID 39647675)
- the compound results in decreased hatching, in Embryo, Nonmammalian (PMID 26103940)
- the compound results in increased reactive oxygen species metabolic process, in Embryo, Nonmammalian (PMID 39647675)
- [the compound results in increased reactive oxygen species metabolic process] which results in increased abundance of Reactive Oxygen Species, in Embryo, Nonmammalian (PMID 39647675)

Compound: Propofol (MeSH D015742)
